Strategies for Mammalian Mesenchymal Stem Cells Differentiation into Primordial Germ Cell-Like Cells: A Review
Strategies for Mammalian Mesenchymal Stem Cells Differentiation into Primordial Germ Cell-Like Cells: A Review. Shabnam Fayezi, et al. Cell J. 2022 Aug;24(8):434-441. PMC9468722, F4

BMPs signaling pathway in the regulation of germ-cell related gene expression. BMPs act via type I and type II receptors. These receptors interaction results in receptor I-mediated phosphorylation of Smad1, Smad5, and Smad8 (R-Smad). Two phosphorylated R-Smads in combination with Smad4 form a heterotrimeric complex which is transmitted into the nucleus and regulates the PGCs differentiationrelated target genes (such as c-Kit, Dazl, Mvh, Oct4, Ddx4 and Stra8) expression together with the other transcription factors (TFs). X-lined inhibitor of apoptosis (XIAP) also links the BMP receptor signals to TGFh1 activated tyrosine kinase 1 (TAK1). Then, TAK1 activates Map kinase kinase isoforms 3/6 (MKK3/6), JNK and NF-κB. Mitogenactivated protein kinase (MAPK) activated by growth factors (GFs) or cytokines (CKs) through Ras/Raf/Mek can inhibit the Smad nuclear translocation and consequently inhibit the BMP signaling pathway ().

Automatic matches of the figure's words to Homo sapiens gene names (unchecked): SMAD4, XIAP, SMAD1, SMAD5, DAZL, DAZ1, TAB2, TAB3, TAB1, DDX4, STRA8
Automatic matches of the figure's words to Mus musculus gene names (unchecked): ras, Smad4, Xiap, Smad1, Smad5, Dazl, Tab2, Tab3, Tab1, Stra8
